Data on one enzyme class from the literature (BRENDA) (part 8 of 11)
Reaction: isocitrate + NADP+ = 2-oxoglutarate + CO2 + NADPH + H+
Natural substrates and products in Caldococcus noboribetus: isocitrate + NADP+ -> 2-oxoglutarate + NADPH + H+ + CO2 [Aoshima 1997]; isocitrate + NADP+ -> 2-oxoglutarate + CO2 + NADPH + H+ (strict substrate and coenzyme specificity) [Aoshima 1996]; isocitrate + NADP+ -> 2-oxoglutarate + CO2 + NADPH + H+ [Iwabata 2005]
Metals and ions in Caldococcus noboribetus: Mg2+ (absolute requirement for divalent cations) [Aoshima 1997]; Mn2+ (absolute requirement for divalent cations) [Aoshima 1997]
KM in Caldococcus noboribetus: 0.043 mM for NADP+ [Aoshima 1997]; 0.072 mM for D,L-isocitrate [Aoshima 1997]
Specific activity in Caldococcus noboribetus: 144 µmol/min/mg [Aoshima 1997]
Variants in Caldococcus noboribetus: A325P/G326S (50% inactivation after 10 min at 91.3°C as compared to 87.5°C for wild-type enzyme) [Iwabata 2005]; A336F (50% inactivation after 10 min at 74°C as compared to 87.5°C or wild-type enzyme) [Iwabata 2005]; I321L (50% inactivation after 10 min at 88.9°C as compared to 87.5°C for wild-type enzyme) [Iwabata 2005]; Y309I/I310L (50% inactivation after 10 min at 88.4°C as compared to 87.5°C for wild-type enzyme) [Iwabata 2005]; Y309I/I310L/I321L/A325P/G326S (50% inactivation after 10 min at 90°C as compared to 87.5°C for wild-type enzyme) [Iwabata 2005]
Subunits in Caldococcus noboribetus: dimer (alpha2, 2 * 48000, SDS-PAGE) [Aoshima 1997]; x * 48000, SDS-PAGE [Aoshima 1996]
Molecular weight in Caldococcus noboribetus: 48000 Da (alpha2, 2 * 48000, SDS-PAGE) [Aoshima 1997]; 90000 Da (gel filtration) [Aoshima 1997]; 48000 Da (x * 48000, SDS-PAGE) [Aoshima 1996]
pH optimum in Caldococcus noboribetus: 7 [Aoshima 1997]; 7 (assay at) [Aoshima 1996, Iwabata 2005]
Temperature optimum in Caldococcus noboribetus: 80 °C (assay at) [Aoshima 1996]; 70 °C (assay at) [Iwabata 2005]
Thermal stability in Caldococcus noboribetus: 40 °C (nearly no activity at 40°C or lower) [Aoshima 1997]; 80 °C (no loss in activity) [Aoshima 1997]; 70-80 °C (stable) [Aoshima 1996]; 74 °C (10 min, 50% loss of activity, mutant enzyme A336F) [Iwabata 2005]; 88 °C (10 min, 50% loss of activity, wild-type enzyme and mutant enzyme Y309I/I310L) [Iwabata 2005]; 89 °C (10 min, 50% loss of activity, mutant enzyme I321L) [Iwabata 2005]; 91 °C (10 min, 50% loss of activity, mutant enzyme A325P/G326S) [Iwabata 2005]
Cloning in Caldococcus noboribetus: expression in Escherichia coli [Aoshima 1997]; expression of the gene in Escherichia coli by connecting it with the T7 promoter [Aoshima 1996]; wild-type and mutant enzymes are expressed in Escherichia coli [Iwabata 2005]
Purification in Caldococcus noboribetus: wild-type and mutant enzymes [Iwabata 2005]
Natural substrates and products in Capsicum annuum: isocitrate + NADP+ -> 2-oxoglutarate + CO2 + NADPH + H+ [Deng 2012, Munoz-Vargas 2018]
Cofactors in Capsicum annuum: NADP+ [Deng 2012, Munoz-Vargas 2018]
Inhibitors (-) in Capsicum annuum: DEA-NONOate (48% reduction of activity at 5 mM) [Munoz-Vargas 2018]; hydrogen sulfide [Munoz-Vargas 2018]; not affected by glutathione [Munoz-Vargas 2018]; Na2S (around 23% inhibition with 1 to 5 mM Na2S) [Munoz-Vargas 2018]; NaHS (2 and 10 mM NaHS used as H2S donors result in a decrease in enzyme activity of up to 36% and 45%, respectively) [Munoz-Vargas 2018]; nitric oxide [Munoz-Vargas 2018]; peroxynitrite (causes a 26% inhibition in enzyme activity with 5 mM SIN-1) [Munoz-Vargas 2018]; S-nitrosocysteine (96% reduction of activity at 5 mM) [Munoz-Vargas 2018]
Function in Capsicum annuum: metabolism (NADP-isocitrate dehydrogenase catalyses the first oxidative decarboxylation reaction of the tricarboxic acid cycle, yielding 2-oxoglutarate, CO2, and NADPH from isocitrate via a two-step reaction) [Deng 2012]
Expression in Capsicum annuum: up-regulated (enzyme expression increases 1.7fold during pepper fruit ripening) [Munoz-Vargas 2018]
Localisation in Capsicum annuum: peroxisome [Deng 2012]
Source tissue in Capsicum annuum: flower (high expression level) [Deng 2012]; leaf (low expression level) [Deng 2012]; pericarp (high expression level) [Deng 2012]; placenta (moderate expression level) [Deng 2012]; root (very low expression level) [Deng 2012]; seed (high expression level) [Deng 2012]; stem (low expression level) [Deng 2012]; fruit [Munoz-Vargas 2018]
Post-translational modification in Capsicum annuum: nitration (the enzyme protein is a target of inhibitory nitric oxide-mediated posttranslational modification (nitration)) [Munoz-Vargas 2018]; S-nitrosylation (the enzyme protein is a target of inhibitory H2S-mediated posttranslational modification (S-nitrosylation)) [Munoz-Vargas 2018]
Subunits in Capsicum annuum: x * 46705 , sequence calculation [Deng 2012]; prediction and analysis of structures and conserved domains of pepper NADP-ICDH containing 172 alpha helices, 84 extended strands, 32 beta turn, and 127 random coils, homology modeling, overview [Deng 2012]
Molecular weight in Capsicum annuum: 46705 Da (x * 46705 , sequence calculation) [Deng 2012]
pI in Capsicum annuum: 6.54 (sequence calculation) [Deng 2012]
Cloning in Capsicum annuum: gene NADP-ICDH, DNA and amino acid sequence determination and analysis, phylogenetic tree [Deng 2012]
Purification in Capsicum annuum: ammonium sulfate precipitation [Munoz-Vargas 2018]
Natural substrates and products in Spirodela polyrhiza: isocitrate + NADP+ -> 2-oxoglutarate + CO2 + NADPH + H+ (metabolic regulation of the isozymes) [Popova 2002]
Substrates and products in Spirodela polyrhiza: isocitrate + NADP+ -> 2-oxoglutarate + CO2 + NADPH + H+ [Popova 2002]
Cofactors in Spirodela polyrhiza: NADP+ [Popova 2002]
Metals and ions in Spirodela polyrhiza: Mg2+ [Popova 2002]; Mn2+ [Popova 2002]
Activators (+) in Spirodela polyrhiza: cis-aconitate (isozyme ICDH2, not isozyme ICDH1) [Popova 2002]; citrate (isozymes ICDH2 and ICDH1) [Popova 2002]; glutamate (160% stimulation of isozyme ICDH1 at 0.3 mM) [Popova 2002]; isocitrate (isozymes ICDH2 and ICDH1) [Popova 2002]; no effect by trans-aconitate on isozyme ICDH2 [Popova 2002]
Inhibitors (-) in Spirodela polyrhiza: 2-oxoglutarate (isozymes ICDH2 and ICDH1, isozyme ICDH2 is more sensitive to negative feedback inhibition by 2-oxoglutarate) [Popova 2002]; cis-aconitate (isozyme ICDH1, not isozyme ICDH2) [Popova 2002]; glutamate (80% inhibition of isozyme ICDH2 at 2 mM) [Popova 2002]; succinate (isozymes ICDH2 and ICDH1) [Popova 2002]; trans-aconitate (isozyme ICDH1, not isozyme ICDH2) [Popova 2002]
KM in Spirodela polyrhiza: 0.07 mM for isocitrate (chloroplastic isozyme ICDH2, pH 7.8, 25°C) [Popova 2002]; 0.08 mM for NADP+ (chloroplastic isozyme ICDH2, pH 7.8, 25°C) [Popova 2002]; 0.08 mM for Mn2+ (chloroplastic isozyme ICDH2, pH 7.8, 25°C) [Popova 2002]; 0.12 mM for Mg2+ (chloroplastic isozyme ICDH2, pH 7.8, 25°C) [Popova 2002]; 0.17 mM for NADP+ (cytosolic isozyme ICDH1, pH 7.8, 25°C) [Popova 2002]; 0.18 mM for isocitrate (cytosolic isozyme ICDH1, pH 7.8, 25°C) [Popova 2002]; 0.21 mM for Mn2+ (cytosolic isozyme ICDH1, pH 7.8, 25°C) [Popova 2002]; 0.31 mM for Mg2+ (cytosolic isozyme ICDH1, pH 7.8, 25°C) [Popova 2002]
Specific activity in Spirodela polyrhiza: 0.0046 µmol/min/mg (purified chloroplastic isozyme ICDH1) [Popova 2002]; 0.038 µmol/min/mg (purified cytosolic isozyme ICDH1) [Popova 2002]
Localisation in Spirodela polyrhiza: chloroplast (isozyme ICDH2, minor form) [Popova 2002]; cytosol (isozyme ICDH1, major form) [Popova 2002]
pH optimum in Spirodela polyrhiza: 7.8-7.9 (isozymes ICDH2 and ICDH1) [Popova 2002]
Temperature optimum in Spirodela polyrhiza: 25 °C (assay at) [Popova 2002]
Purification in Spirodela polyrhiza: isozymes ICDH1, 172fold, and ICDH2, 31fold, by ammonium sulfate fractionation, desalting, DEAE ion exchange and gel filtration [Popova 2002]
Substrates and products in Streptomyces lividans: (2R,3S)-isocitrate + NAD+ -> 2-oxoglutarate + CO2 + NADH (slow reaction) [Zhang 2009]; (2R,3S)-isocitrate + NADP+ -> 2-oxoglutarate + CO2 + NADPH [Zhang 2009]
Cofactors in Streptomyces lividans: NADP+ (the recombinant IDH displays a 62000fold (kcat/Km) preference for NADP+ over NAD+ with Mn2+, and a 85000fold greater specificity for NADP+ than NAD+ with Mg2+) [Zhang 2009]
Metals and ions in Streptomyces lividans: Mg2+ (the recombinant IDH displays a 85000fold greater specificity for NADP+ than NAD+ with Mg2+) [Zhang 2009]; Mn2+ (the recombinant IDH displays a 62000fold (kcat/Km) preference for NADP+ over NAD+ with Mn2+) [Zhang 2009]
Inhibitors (-) in Streptomyces lividans: Ca2+ (4.94% relative activity at 2 mM) [Zhang 2009]; Co2+ (46.47% relative activity at 2 mM) [Zhang 2009]; Cu2+ (complete inhibition at 2 mM) [Zhang 2009]; EDTA (complete inhibition at 2 mM) [Zhang 2009]; K+ (3.53% relative activity at 2 mM) [Zhang 2009]; Na+ (4.67% relative activity at 2 mM) [Zhang 2009]; Zn2+ (1.85% relative activity at 2 mM) [Zhang 2009]
KM in Streptomyces lividans: 0.00242 mM for NADP+ (in 20 mM Tris-HCl (pH 8.0), at 25°C, in the presence of 2 mM Mg2+) [Zhang 2009]; 0.00278 mM for NADP+ (in 20 mM Tris-HCl (pH 8.0), at 25°C, in the presence of 2 mM Mn2+) [Zhang 2009]; 8.49 mM for NAD+ (in 20 mM Tris-HCl (pH 8.0), at 25°C, in the presence of 2 mM Mn2+) [Zhang 2009]; 18.6 mM for NAD+ (in 20 mM Tris-HCl (pH 8.0), at 25°C, in the presence of 2 mM Mg2+) [Zhang 2009]
kcat in Streptomyces lividans: 1.37 s-1 for NAD+ (in 20 mM Tris-HCl (pH 8.0), at 25°C, in the presence of 2 mM Mn2+) [Zhang 2009]; 2.11 s-1 for NAD+ (in 20 mM Tris-HCl (pH 8.0), at 25°C, in the presence of 2 mM Mg2+) [Zhang 2009]; 23.2 s-1 for NADP+ (in 20 mM Tris-HCl (pH 8.0), at 25°C, in the presence of 2 mM Mg2+) [Zhang 2009]; 27.6 s-1 for NADP+ (in 20 mM Tris-HCl (pH 8.0), at 25°C, in the presence of 2 mM Mn2+) [Zhang 2009]
Subunits in Streptomyces lividans: monomer (1 * 72000, gel filtration) [Zhang 2009]
Molecular weight in Streptomyces lividans: 72000 Da (gel filtration) [Zhang 2009]; 80000 Da (SDS-PAGE) [Zhang 2009]
pH optimum in Streptomyces lividans: 8.5 (in the presence of 2 mM Mn2+) [Zhang 2009]; 9 (in the presence of 2 mM Mg2+) [Zhang 2009]
Temperature optimum in Streptomyces lividans: 46 °C (around 46°C) [Zhang 2009]
Thermal stability in Streptomyces lividans: 38-50 °C (about 50% of IDH activity is preserved at 38°C after 20 min of incubation, the enzyme is inactive at 50°C) [Zhang 2009]
Cloning in Streptomyces lividans: expressed in Escherichia coli Rosetta (DE3) cells [Zhang 2009]
Purification in Streptomyces lividans: TALON metal affinity resin column chromatography [Zhang 2009]
Natural substrates and products in Streptomyces diastaticus: DL-isocitrate + NADP+ -> 2-oxoglutarate + CO2 + NADPH + H+ [Zhang 2013]
Substrates and products in Streptomyces diastaticus: DL-isocitrate + NAD+ -> 2-oxoglutarate + CO2 + NADH + H+ (low activityy with NAD+) [Zhang 2013]; DL-isocitrate + NADP+ -> 2-oxoglutarate + CO2 + NADPH + H+ (NADP+ is the highly preferred cofactor) [Zhang 2013]
Cofactors in Streptomyces diastaticus: SdIDH displays a 19000-32000fold (kcat/Km) preference for NADP+ over NAD+ with Mn2+ and Mg2+, respectively [Zhang 2013]; NAD+ (poor cofactor) [Zhang 2013]; NADP+ (dependent on) [Zhang 2013]
Metals and ions in Streptomyces diastaticus: Mg2+ (activates, about 50% activity compared to Mn2+, SdIDH displays a 19000-32000fold (kcat/Km) preference for NADP+ over NAD+ with Mn2+ and Mg2+, respectively) [Zhang 2013]; Mn2+ (activates, preferred cation, SdIDH displays a 19000-32000fold (kcat/Km) preference for NADP+ over NAD+ with Mn2+ and Mg2+, respectively) [Zhang 2013]
Inhibitors (-) in Streptomyces diastaticus: Ca2+ [Zhang 2013]; Co2+ [Zhang 2013]; Cu2+ (complete inhibition) [Zhang 2013]; EDTA [Zhang 2013]; K+ [Zhang 2013]; Na+ [Zhang 2013]; Zn2+ [Zhang 2013]
Function in Streptomyces diastaticus: metabolism (NAD(P)+-dependent isocitrate dehydrogenase is a key enzyme in tricarboxylic acid cycle) [Zhang 2013]
Subunits in Streptomyces diastaticus: monomer (1 * 80000, SDS-PAGE) [Zhang 2013]
Molecular weight in Streptomyces diastaticus: 70000 Da (gel filtration) [Zhang 2013]; 80000 Da (1 * 80000, SDS-PAGE) [Zhang 2013]
pH optimum in Streptomyces diastaticus: 8 (with Mn2+) [Zhang 2013]; 9 (with Mg2+) [Zhang 2013]
pH range in Streptomyces diastaticus: 7-11 (activity range, profile overview) [Zhang 2013]
Temperature optimum in Streptomyces diastaticus: 37 °C (with Mg2+) [Zhang 2013]; 40 °C (with Mn2+) [Zhang 2013]
Temperature range in Streptomyces diastaticus: 25-45 °C (activity range, profile overview) [Zhang 2013]
Thermal stability in Streptomyces diastaticus: 40 °C (purified enzyme, 20 min, stable up to 40°C) [Zhang 2013]; 47 °C (purified enzyme, 20 min, loss of 50% activity) [Zhang 2013]; 50 °C (purified enzyme, 20 min, inactivation) [Zhang 2013]
Cloning in Streptomyces diastaticus: SdIDH, sequence comparisons, expression of His6-tagged enzyme in Escherichia coli strain Rosetta (DE3) [Zhang 2013]
Purification in Streptomyces diastaticus: recombinant His6-tagged enzyme from Escherichia coli strain Rosetta (DE3) [Zhang 2013]
Natural substrates and products in Trypanosoma cruzi: isocitrate + NADP+ -> 2-oxoglutarate + NADPH + H+ + CO2 [Plaut 1963]; DL-isocitrate + NADP+ => 2-oxoglutarate + CO2 + NADPH + H+ [Leroux 2011]
Substrates and products in Trypanosoma cruzi: DL-isocitrate + NADP+ => 2-oxoglutarate + CO2 + NADPH + H+ (carboxylation of 2-oxoglutarate to produce isocitrate) [Leroux 2011]
Cofactors in Trypanosoma cruzi: NADP+ (natural coenzyme) [Plaut 1963]; NADPH [Plaut 1963]; the enzyme is completely inactive with NAD+ [Leroux 2011]; NADP+ [Leroux 2011]
Metals and ions in Trypanosoma cruzi: Mg2+ (activates) [Leroux 2011]; Mn2+ (activates, preferred divalent cation) [Leroux 2011]
KM in Trypanosoma cruzi: kinetics, overview [Leroux 2011]; 0.021 mM for DL-isocitrate (pH and temperature not specified in the publication) [Leroux 2011]; 0.045 mM for NADP+ (pH and temperature not specified in the publication) [Leroux 2011]; 0.054 mM for DL-isocitrate (pH and temperature not specified in the publication) [Leroux 2011]; 0.056 mM for NADP+ (pH and temperature not specified in the publication) [Leroux 2011]
Specific activity in Trypanosoma cruzi: 67 µmol/min/mg (purified recombinant N-terminally His6-tagged enzyme, pH and temperature not specified in the publication) [Leroux 2011]; 219 µmol/min/mg (purified recombinant N-terminally His6-tagged enzyme, pH and temperature not specified in the publication) [Leroux 2011]
Localisation in Trypanosoma cruzi: cytosol (IDH2 contains a C-terminal PTS1 signal, but this enzyme is mostly localized in the cytosol, expression levels of the cytosolic isoform are significantly increased in amastigotes, metacyclic trypomastigotes and cell-derived trypomastigotes compared to epimastigotes) [Leroux 2011]; glycosome (IDH2 contains a C-terminal PTS1 signal, but this enzyme is mostly localized in the cytosol of epimastigotes) [Leroux 2011]; mitochondrion (mitochondrial targeting peptide signal is predicted for IDH1) [Leroux 2011]
Source tissue in Trypanosoma cruzi: amastigote [Leroux 2011]; epimastigote [Leroux 2011]; expression levels of the cytosolic isoform are significantly increased in amastigotes, metacyclic trypomastigotes and cell-derived trypomastigotes compared to epimastigotes [Leroux 2011]; trypomastigote [Leroux 2011]
Subunits in Trypanosoma cruzi: x * 45000, recombinant N-terminally His6-tagged enzyme, SDS-PAGE [Leroux 2011]
Molecular weight in Trypanosoma cruzi: 45000 Da (x * 45000, recombinant N-terminally His6-tagged enzyme, SDS-PAGE) [Leroux 2011]
Cloning in Trypanosoma cruzi: gene Tc00.1047053506925.319 or IDH2, recombinant expression of the N-terminally His6-tagged enzyme in Escherichia coli [Leroux 2011]; gene Tc00.1047053511575.60 or IDH1, recombinant expression of the N-terminally His6-tagged enzyme in Escherichia coli, co-expression with bacterial GroEL/GroES chaperones is required for IDH1 in order to achieve a soluble enzyme [Leroux 2011]
Purification in Trypanosoma cruzi: recombinant N-terminally His6-tagged enzyme from Escherichia coli by nickel affinity chromatography [Leroux 2011]
Natural substrates and products in Colwellia psychrerythraea: isocitrate + NADP+ <=> 2-oxoglutarate + CO2 + NADPH + H+ [Suzuki 2016]
Cofactors in Colwellia psychrerythraea: NADP+ [Suzuki 2016]; NADPH [Suzuki 2016]
Metals and ions in Colwellia psychrerythraea: Mg2+ (activates) [Suzuki 2016]; Mn2+ (activates) [Suzuki 2016]
Function in Colwellia psychrerythraea: evolution (three NADP+-dependent isocitrate dehydrogenase (IDH) isozymes of a psychrophilic bacterium, Colwellia psychrerythraea strain 34H, are analyzed: two monomeric (IDH-IIa and IDH-IIb) and one dimeric (IDH-I) IDHs) [Suzuki 2016]
Source tissue in Colwellia psychrerythraea: no cell growth at 15-37°C [Suzuki 2016]
Subunits in Colwellia psychrerythraea: homodimer [Suzuki 2016]; monomer [Suzuki 2016]
pH optimum in Colwellia psychrerythraea: 7.5 (assay at) [Suzuki 2016]
Temperature optimum in Colwellia psychrerythraea: 20 °C (assay at) [Suzuki 2016]; 30 °C (assay at) [Suzuki 2016]; 50 °C (optimum of the IDH overall activity in Colwellia psychrerythraea crude cell extract) [Suzuki 2016]
Temperature range in Colwellia psychrerythraea: isozyme IDH-IIa is a cold-adapted enzyme [Suzuki 2016]; isozyme IDH-IIa is a mesophilic enzyme [Suzuki 2016]; isozyme IDH-IIb is a cold-adapted enzyme [Suzuki 2016]; 10-60 °C (activity range of the IDH overall activity in Colwellia psychrerythraea crude cell extract, inactivation above) [Suzuki 2016]
Thermal stability in Colwellia psychrerythraea: 10-15 °C (stable at, purified recombinant His-tagged isozyme IDH-IIa) [Suzuki 2016]; 10-15 °C (stable at, purified recombinant His-tagged isozyme IDH-IIb) [Suzuki 2016]; 40 °C (inactivation, purified recombinant His-tagged isozyme IDH-IIa) [Suzuki 2016]; 40 °C (inactivation, purified recombinant His-tagged isozyme IDH-IIb) [Suzuki 2016]; 40 °C (stable up to, purified recombinant His-tagged isozyme IDH-I) [Suzuki 2016]; 50 °C (inactivation, purified recombinant His-tagged isozyme IDH-I) [Suzuki 2016]
Cloning in Colwellia psychrerythraea: gene icd-D or icd-I, genetic organization of ICD isozymes, recombinant overexpression of His-tagged isozyme IDH-I in IDH-deficient Escherichia coli strain DEK2004 [Suzuki 2016]; gene icd-M or icd-II, genetic organization of ICD isozymes, recombinant overexpression of His-tagged isozyme IDH-IIa in IDH-deficient Escherichia coli strain DEK2004 [Suzuki 2016]; gene icd-M or icd-II, genetic organization of ICD isozymes, recombinant overexpression of His-tagged isozyme IDH-IIb in IDH-deficient Escherichia coli strain DEK2004 [Suzuki 2016]
Natural substrates and products in Methylobacillus flagellatus: isocitrate + NADP+ <=> 2-oxoglutarate + CO2 + NADPH + H+ [Romkina 2017]
Substrates and products in Methylobacillus flagellatus: isocitrate + APADP+ <=> 2-oxoglutarate + CO2 + APADPH (60% activity compared to NAD+) [Romkina 2017]; isocitrate + NADP+ <=> 2-oxoglutarate + CO2 + NADPH + H+ (100% actiivty) [Romkina 2017]; isocitrate + NHDP+ <=> 2-oxoglutarate + CO2 + NHDPH (2.0% activity compared to NAD+) [Romkina 2017]
Cofactors in Methylobacillus flagellatus: NADP+ (the catalytic efficiency for NAD+ is 5times higher for NAD+ than for NADP+) [Romkina 2017]
Metals and ions in Methylobacillus flagellatus: Mg2+ (Mg2+ can act as a significant substitute by providing up to 58-75% of the enzyme's maximal activity) [Romkina 2017]; Mn2+ (Mn2+ enhances the activity the most effectively) [Romkina 2017]; Zn2+ (NADP+-linked activity at pH 8.5 is fully activated by the presence of Zn2+) [Romkina 2017]
Inhibitors (-) in Methylobacillus flagellatus: ATP [Romkina 2017]; Ca2+ (complete inhibition at 2 mM (pH 6.0)) [Romkina 2017]; Cu2+ (complete inhibition at 2 mM (pH 6.0)) [Romkina 2017]; the enzyme is unaffected by the addition of 5 mM L-glutamate, L-glutamine, 2-oxoglutarate, oxaloacetate, cis-aconitate, citrate, pyruvate, malate, fumarate, succinate, CoA, AcCoA, NADH, and NADPH or 2 mM ADP and AMP [Romkina 2017]; Zn2+ (NADP+-linked activity decreases by half at pH 6.0) [Romkina 2017]
IC50 in Methylobacillus flagellatus: 2 mM for ATP (at pH and °C) [Romkina 2017]
KM in Methylobacillus flagellatus: 0.008 mM for isocitrate (at pH 6.0 and 42°C) [Romkina 2017]; 0.184 mM for NADP+ (at pH 8.5 and 42°C) [Romkina 2017]
kcat in Methylobacillus flagellatus: 56 s-1 for NADP+ (at pH 8.5 and 42°C) [Romkina 2017]
kcat/KM in Methylobacillus flagellatus: 300 mM-1 s-1 for NADP+ (at pH 8.5 and 42°C) [Romkina 2017]
Subunits in Methylobacillus flagellatus: homodimer (2 * 45000, SDS-PAGE) [Romkina 2017]; homodimer (2 * 44600, calculated from amino acid sequence) [Romkina 2017]
Molecular weight in Methylobacillus flagellatus: 83600 Da (gel filtration) [Romkina 2017]
pH optimum in Methylobacillus flagellatus: 6 [Romkina 2017]
Temperature optimum in Methylobacillus flagellatus: 60 °C [Romkina 2017]
pI in Methylobacillus flagellatus: 5.5 (isoelectric focusing) [Romkina 2017]; 5.9 (calculated from amino acid sequence) [Romkina 2017]
Thermal stability in Methylobacillus flagellatus: 50-75 °C (the enzyme retains full activity at 50°C and loses ca. 50% of its activity after 1 h of incubation at 75°C) [Romkina 2017]
Cloning in Methylobacillus flagellatus: expressed in Escherichia coli BL21(DE3) cells [Romkina 2017]
Purification in Methylobacillus flagellatus: Ni-NTA affinity resin column chromatography [Romkina 2017]
Natural substrates and products in Rhodopseudomonas palustris: isocitrate + NADP+ <=> 2-oxoglutarate + CO2 + NADPH + H+ (metabolic regulation, involved in the tricarboxylic acid cycle) [Lebedeva 2002]
Substrates and products in Rhodopseudomonas palustris: 2-oxoglutarate + CO2 + NADPH <=> isocitrate + NADP+ [Lebedeva 2002]; isocitrate + NADP+ -> 2-oxoglutarate + CO2 + NADPH + H+ [Lebedeva 2002]
Cofactors in Rhodopseudomonas palustris: NADP+ [Lebedeva 2002]; NADPH [Lebedeva 2002]
Metals and ions in Rhodopseudomonas palustris: Mg2+ (divalent cation is required, optimal activity at 2 mM in the forward reaction, and at 200 mM in the reverse reaction) [Lebedeva 2002]; Mn2+ (divalent cation is required, optimal activity at 1 mM in the forward reaction, and at 20 mM in the reverse reaction) [Lebedeva 2002]
Inhibitors (-) in Rhodopseudomonas palustris: 2-oxoglutarate (50% inhibition of the forward reaction at 1.5 mM, 95% inhibition at 15 mM) [Lebedeva 2002]; isocitrate (70% inhibition of the reverse reaction at 0.1 mM, 99% inhibition at 1.2 mM) [Lebedeva 2002]; no inhibition by glyoxylate [Lebedeva 2002]; NADP+ (35% inhibition of the reverse reaction at 4.0 mM) [Lebedeva 2002]; NADPH (66% inhibition of the forward reaction at 0.5 mM) [Lebedeva 2002]; NaHCO3 (9% inhibition of the forward reaction at 10 mM) [Lebedeva 2002]; oxaloacetate (15.5% inhibition at 2.5 mM) [Lebedeva 2002]
KM in Rhodopseudomonas palustris: 0.009 mM for isocitrate (pH 8.0, forward reaction) [Lebedeva 2002]; 0.017 mM for NADP+ (pH 8.0, forward reaction) [Lebedeva 2002]; 0.034 mM for NADPH (pH 6.5, reverse reaction) [Lebedeva 2002]; 0.398 mM for 2-oxoglutarate (pH 6.5, reverse reaction) [Lebedeva 2002]; 13.82 mM for CO2 (pH 6.5, reverse reaction) [Lebedeva 2002]
Localisation in Rhodopseudomonas palustris: cytosol [Lebedeva 2002]
Molecular weight in Rhodopseudomonas palustris: 69100 Da (gel filtration) [Lebedeva 2002]
pH optimum in Rhodopseudomonas palustris: 6.1 (reverse reaction) [Lebedeva 2002]; 8.3 (forward reaction) [Lebedeva 2002]
pI in Rhodopseudomonas palustris: 4.9 (isoelectric focusing) [Lebedeva 2002]
Thermal stability in Rhodopseudomonas palustris: 50 °C (5 min, complete loss of activity) [Lebedeva 2002]
Storage in Rhodopseudomonas palustris: -18°C, purified enzyme, 50% glycerol, stable for at least 1.5-2 months [Lebedeva 2002]
Purification in Rhodopseudomonas palustris: by ultracentrifugation, ammonium sulfate fractionation, gel filtration and ion exchange chromatography, and desalting [Lebedeva 2002]
Natural substrates and products in Aspergillus niger: isocitrate + NADP+ -> 2-oxoglutarate + NADPH + H+ + CO2 [Plaut 1963, Meixner-Monori 1986]; isocitrate + NADP+ <=> 2-oxoglutarate + CO2 + NADPH + H+ [Kobayashi 2014]
Cofactors in Aspergillus niger: NADP+ (natural coenzyme) [Plaut 1963]; NADPH [Plaut 1963, Kobayashi 2014]; NADP+ [Meixner-Monori 1986, Kobayashi 2014]
Metals and ions in Aspergillus niger: Mg2+ (absolute requirement for divalent cations) [Plaut 1963, Meixner-Monori 1986]; Mn2+ (absolute requirement for divalent cations) [Plaut 1963, Meixner-Monori 1986]
Inhibitors (-) in Aspergillus niger: 2-oxoglutarate (substrate inhibition) [Meixner-Monori 1986]; ATP [Meixner-Monori 1986]; citrate [Meixner-Monori 1986]; glyoxylate (plus oxaloacetate) [Meixner-Monori 1986]; NADPH [Meixner-Monori 1986]
Specific activity in Aspergillus niger: 14.4 µmol/min/mg [Meixner-Monori 1986]
Function in Aspergillus niger: metabolism (in the tricarboxylic acid cycle, NADP+-specific isocitrate dehydrogenase catalyzes oxidative decarboxylation of isocitric acid to form 2-oxoglutaric acid with NADP+ as a cofactor. NADP+-ICDH may work independently of NAD+-ICDH, EC 1.1.1.41, as one of the TCA cycle regulatory enzymes, especially in relation to citric acid production by Aspergillus niger) [Kobayashi 2014]; physiological function (ICDH is a key enzyme that regulates the TCA cycle) [Kobayashi 2014]
Localisation in Aspergillus niger: cytoplasm [Meixner-Monori 1986]; mitochondrion [Meixner-Monori 1986]
Source tissue in Aspergillus niger: mycelium [Kobayashi 2014]
Variants in Aspergillus niger: construction of an NADP+-ICDH gene (icdA)-overexpressing strain (OPI-1) using Aspergillus niger strain WU-2223L. The amount of citric acid produced by Aspergillus niger can be altered with the NADP+-ICDH activity. Time-dependent transcriptional changes in the genes encoding NADP+-ICDH, NAD+-ICDH, and ICL are analyzed by RT-PCR. The glyoxylate cycle is poorly activated or slightly repressed in the icdA-overexpressing Aspergillus niger clone [Kobayashi 2014]
Molecular weight in Aspergillus niger: 60000 Da (PAGE) [Meixner-Monori 1986]
pH optimum in Aspergillus niger: 6-8 [Meixner-Monori 1986]
pH range in Aspergillus niger: 6.3-7.8 [Meixner-Monori 1986]
Temperature optimum in Aspergillus niger: 28 °C [Meixner-Monori 1986]
Cloning in Aspergillus niger: icdA, recombinant overexpression in Aspergillus niger strain WU-2223L [Kobayashi 2014]
Application in Aspergillus niger: biotechnology (the icdA gene is a potentially valuable tool for modulating citric acid production by metabolic engineering) [Kobayashi 2014]

Enzyme: EC 1.1.1.42: isocitrate dehydrogenase (NADP+).
Protein in Caldococcus noboribetus: studied in [Aoshima 1997]; icd (P96318) [Aoshima 1996, Iwabata 2005]
Names used in Caldococcus noboribetus: ICDH [Aoshima 1996, Iwabata 2005]
Protein in Capsicum annuum: ICDH (J9Q6L4) (gene NADP-ICDH) [Deng 2012]; A0A2G2Y555 (cultvar Melchor) [Munoz-Vargas 2018]
Names used in Capsicum annuum: NADP-ICDH [Deng 2012, Munoz-Vargas 2018]; ICDH [Munoz-Vargas 2018]; NADP-dependent isocitrate dehydrogenase [Munoz-Vargas 2018]; NADP-isocitrate dehydrogenase [Munoz-Vargas 2018]
Protein in Spirodela polyrhiza: duck weed, isozymes ICDH1 and ICDH2 [Popova 2002]
Names used in Spirodela polyrhiza: ICDH [Popova 2002]; NADP-dependent isocitrate dehydrogenase [Popova 2002]
Protein in Streptomyces lividans: icd (B2ZAA4) [Zhang 2009]
Names used in Streptomyces lividans: IDH [Zhang 2009]; NADP+-dependent IDH [Zhang 2009]; NADP-IDH [Zhang 2009]
Protein in Streptomyces diastaticus: studied in [Zhang 2013]
Names used in Streptomyces diastaticus: IDH [Zhang 2013]; NADP+-dependent IDH [Zhang 2013]
Protein in Trypanosoma cruzi: studied in [Plaut 1963]; Tc00.1047053511575.60 (Q4DG65), Q4E4L7 (Tc00.1047053511575.60 (Q4DG65): gene Tc00.1047053511575.60 or IDH1; gene idh, isozyme IDH1; Q4E4L7: gene Tc00.1047053506925.319 or IDH2; gene idh, two isozymes) [Leroux 2011]
Names used in Trypanosoma cruzi: IDH1 [Leroux 2011]; NADP-dependent isocitrate dehydrogenase [Leroux 2011]
Protein in Colwellia psychrerythraea: icd-D (Q1XIQ8), icd-M (Q1XIQ9) [Suzuki 2016]
Names used in Colwellia psychrerythraea: IDH [Suzuki 2016]; IDH-I [Suzuki 2016]; IDH-IIa [Suzuki 2016]; IDH-IIb [Suzuki 2016]; NADP+-dependent isocitrate dehydrogenase [Suzuki 2016]
Protein in Methylobacillus flagellatus: Mfla_2139 (Q1GZD1) [Romkina 2017]
Names used in Methylobacillus flagellatus: IDH [Romkina 2017]; NADP+-specific IDH [Romkina 2017]
Protein in Rhodopseudomonas palustris: studied in [Lebedeva 2002]
Names used in Rhodopseudomonas palustris: ICDH [Lebedeva 2002]; isocitrate dehydrogenase [Lebedeva 2002]
Protein in Aspergillus niger: studied in [Plaut 1963, Meixner-Monori 1986, Kobayashi 2014]
Names used in Aspergillus niger: icdA [Kobayashi 2014]; NADP+-ICDH [Kobayashi 2014]; NADP+-specific isocitrate dehydrogenase [Kobayashi 2014]

References:
[Plaut 1963] Plaut, G.W.E. Isocitrate dehydrogenase (1963), The Enzymes, 2nd Ed. (Boyer, P. D. , Lardy, H. , Myrbäck, K. , eds. ), 7, 105-126.
[Meixner-Monori 1986] Meixner-Monori, B.; Kubicek, C.P.; Harrer, W.; Schreferl, G.; Rohe, M. NADP-specific isocitrate dehydrogenase from the citric acid-accumulating fungus Aspergillus niger (1986), Biochem. J., 236, 549-557.
[Aoshima 1997] Aoshima, M.; Oshima, T. Purification and characterization of isocitrate dehydrogenase from a hyperthermophilic archaebacterium, Caldococcus noboribetus (1997), Biochim. Biophys. Acta, 1340, 227-234.
[Popova 2002] Popova, T.N.; Rakhmanova, T.I.; Appenroth, K.J. Cytosolic and chloroplastic NADP-dependent isocitrate dehydrogenases in Spirodela polyrhiza. I. Regulation of activity by metabolites in vitro (2002), J. Plant Physiol., 159, 231-237.
[Lebedeva 2002] Lebedeva, N.V.; Malinina, N.V.; Ivanovsky, R.N. A comparative study of the isocitrate dehydrogenases of Chlorobium limicola forma thiosulfatophilum and Rhodopseudomonas palustris (2002), Microbiology, 71, 657-662.
[Zhang 2009] Zhang, B.; Wang, B.; Wang, P.; Cao, Z.; Huang, E.; Hao, J.; Dean, A.M.; Zhu, G. Enzymatic characterization of a monomeric isocitrate dehydrogenase from Streptomyces lividans TK54 (2009), Biochimie, 91, 1405-1410.
[Deng 2012] Deng, M.H.; Wen, J.F.; Huo, J.L.; Zhu, H.S.; Dai, X.Z.; Zhang, Z.Q.; Zhou, H.; Zou, X.X. Molecular cloning, sequence characterization of a novel pepper gene NADP-ICDH and its effect on cytoplasmic male sterility (2012), Genet. Mol. Res., 11, 3020-3031.
[Leroux 2011] Leroux, A.E.; Maugeri, D.A.; Cazzulo, J.J.; Nowicki, C. Functional characterization of NADP-dependent isocitrate dehydrogenase isozymes from Trypanosoma cruzi (2011), Mol. Biochem. Parasitol., 177, 61-64.
[Zhang 2013] Zhang, B.; Wang, P.; Wang, A.; Wang, W.; Tang, W.; Zhu, G. Expression and characterization of a novel isocitrate dehydrogenase from Streptomyces diastaticus No. 7 strain M1033 (2013), Mol. Biol. Rep., 40, 1615-1623.
[Aoshima 1996] Aoshima, M.; Yamagishi, A.; Oshima, T. Eubacteria-type isocitrate dehydrogenase from an archaeon: cloning, sequencing, and expression of a gene encoding isocitrate dehydrogenase from a hyperthermophilic archaebacterium, Caldococcus noboribetus (1996), Arch. Biochem. Biophys., 336, 77-85.
[Iwabata 2005] Iwabata, H.; Watanabe, K.; Ohkuri, T.; Yokobori, S.; Yamagishi, A. Thermostability of ancestral mutants of Caldococcus noboribetus isocitrate dehydrogenase (2005), FEMS Microbiol. Lett., 243, 393-398.
[Kobayashi 2014] Kobayashi, K.; Hattori, T.; Hayashi, R.; Kirimura, K. Overexpression of the NADP+-specific isocitrate dehydrogenase gene (icdA) in citric acid-producing Aspergillus niger WU-2223L (2014), Biosci. Biotechnol. Biochem., 78, 1246-1253.
[Suzuki 2016] Suzuki, K.; Takada, Y. Characterization of NADP(+)-dependent isocitrate dehydrogenase isozymes from a psychrophilic bacterium, Colwellia psychrerythraea strain 34H (2016), Biosci. Biotechnol. Biochem., 80, 1492-1498.
[Munoz-Vargas 2018] Munoz-Vargas, M.A.; Gonzalez-Gordo, S.; Canas, A.; Lopez-Jaramillo, J.; Palma, J.M.; Corpas, F.J. Endogenous hydrogen sulfide (H2S) is up-regulated during sweet pepper (Capsicum annuum L.) fruit ripening. In vitro analysis shows that NADP-dependent isocitrate dehydrogenase (ICDH) activity is inhibited by H2S and NO (2018), Nitric Oxide, 81, 36-45 .
[Romkina 2017] Romkina, A.; Kiriukhin, M. Biochemical and molecular characterization of the isocitrate dehydrogenase with dual coenzyme specificity from the obligate methylotroph Methylobacillus flagellatus (2017), PLoS ONE, 12, e0176056 .